a 3-oxo-cis-delta5-dodecenoyl-[acp] (cpd28379) in ModelSEED biochemistry

formula C23H41N2O9PRS, charge -2; SMILES *[NH2+][C@@H](COP(=O)([O-])OCC(C)(C)[C@@H](O)C(=O)NCCC(=O)NCCSC(=O)CC(=O)C/C=C\CCCCCC)C(*)=O

Synonyms: O-[S-3-oxo-(5Z-dodecenoylpantetheine)-4'-phosphoryl]-L-serine residue; a (5Z)-3-oxododec-5-enoyl-[acp]; a beta-keto-cis-delta5-dodecenoyl-[acp]; b-Keto-cis-D5-dodecenoyl-ACPs

MetaCyc b-Keto-cis-D5-dodecenoyl-ACPs; ChEBI 138410; BiGG 3ocddec5eACP

Formed in:
- H+ + Malonyl-acyl-carrierprotein- + Cis-delta-3-decenoyl-ACPs <=> CO2 + ACP + a 3-oxo-cis-delta5-dodecenoyl-[acp] (rxn26005)
Consumed in:
- NADPH + a 3-oxo-cis-delta5-dodecenoyl-[acp] <=> NADP + a 3-hydroxy cis delta5-dodecenoyl-[acp] (rxn26006, EC 1.1.1.100)